Leishmania spp: Delta-aminolevulinate-inducible neogenesis of porphyria by genetic complementation of incomplete heme biosynthesis pathway
Leishmania spp: Delta-aminolevulinate-inducible neogenesis of porphyria by genetic complementation of incomplete heme biosynthesis pathway. Sujoy Dutta, et al. Exp Parasitol. ;118(4):629-636. PMC2423932, F1

×, Enzymes absent in Leishmania spp.; ?, Putative presence of the last three terminal enzymes based on in silico construction of metabolic pathways according to the L. major genomic database. Abbreviations: ALAS, aminolevulinate synthase ; ALA, delta-aminolevulinate; ALAD, aminolevulinate dehydratase; PBG, porphobilinogen; PBGD, porphobilinogen deaminase; HMB, hydroxymethylbilane; URO CoS, uroporphyrinogen cosynthase, URO’I & III, uroporphyrinogen I & III; URO’D, uroporphyrinogen decarboxylase; COPRO’I & III, coproporphyrinogen I & III; COPRO’Ox, coproporphyrinogen oxidase; PROTO’IX, protoporphyrinogen IX; PROTO’Ox, protoporphyrinogen oxidase; PROTO IX’, protoporphyrin IX; Fe-C, ferrochelatase; Fe, ferrous iron.
